Pathway figure: Lactiplantibacillus pentosus-specific malonate decarboxylase, leucine biosynthesis and oxoprolinase pathways
Paper: Genomic Insights into the Probiotic Functionality and Safety of Lactiplantibacillus pentosus Strain TBRC 20328 for Future Food Innovation. Tayvich Vorapreeda, et al. Foods. 2025 Sep;14(17). PMC12427679, F6

Caption: Overview of Lp. pentosus-specific pathways. (A) Malonate decarboxylase system, which catalyzes the decarboxylation of malonate to acetate, playing a role in energy metabolism; (B) leucine biosynthesis pathway, essential for the synthesis of the branched-chain amino acid leucine; and (C) the oxoprolinase system, involved in the metabolism of 5-oxoproline, contributing to amino acid turnover and glutathione metabolism. Blue arrows indicate the direction of metabolic flow
